(3R)-hydroxyadrenoyl-CoA (cpd34606) in ModelSEED biochemistry

formula C43H66N7O18P3S, charge -4, mass 1094.012; SMILES CCCCC/C=C\C/C=C\C/C=C\C/C=C\CCC[C@@H](O)CC(=O)SCCNC(=O)CCNC(=O)[C@H](O)C(C)(C)COP(=O)([O-])OP(=O)([O-])OC[C@H]1O[C@@H](n2cnc3c(N)ncnc32)[C@H](O)[C@@H]1OP(=O)([O-])[O-]; InChIKey JHXLRLHTJYMVBK-DHDHVEHBSA-J

Synonyms: (3R)-hydroxy-(7Z,10Z,13Z,16Z)-docosatetraenoyl-CoA; (3R,7Z,10Z,13Z,16Z)-3-hydroxydocosa-7,10,13,16-tetraenoyl-CoA; (3R,7Z,10Z,13Z,16Z)-3-hydroxydocosatetraenoyl-CoA; (3R,7Z,10Z,13Z,16Z)-3-hydroxydocosatetraenoyl-coenzyme A(4-); (R)-3-OH-C22:4(omega-6)-CoA(4-); (R)-3-hydroxy-(7Z,10Z,13Z,16Z)-docosatetraenoyl-CoA(4-); (R)-3-hydroxy-(7Z,10Z,13Z,16Z)-docosatetraenoyl-coenzyme A(4-); 3'-phosphonatoadenosine 5'-{3-[(3R)-3-hydroxy-4-({3-[(2-{[(3R,7Z,10Z,13Z,16Z)-3-hydroxydocosa-7,10,13,16-tetraenoyl]sulfanyl}ethyl)amino]-3-oxopropyl}amino)-2,2-dimethyl-4-oxobutyl] diphosphate}

MetaCyc CPD-17367; ChEBI 76415

Consumed in:
- (3R)-hydroxyadrenoyl-CoA <=> H2O + (2E,7Z,10Z,13Z,16Z)-docosa-2,7,10,13,16-pentaenoyl-CoA (rxn45872)
- NADP + (3R)-hydroxyadrenoyl-CoA <=> NADPH + H+ + (7Z,10Z,13Z,16Z)-3-oxodocosa-7,10,13,16-tetraenoyl-CoA (rxn47687)